MNXR190466: 3UMP transport via diffusion (extracellular to periplasm)

Reaction: 3'-UMP (MNXM1102189) [side 1] = 3'-UMP (MNXM1102189) [side 2]
Mass and charge balanced. Transport between compartments.
Compounds:
- 3'-UMP (MNXM1102189; chebi:60784), C9H11N2O9P, charge -2, SMILES O=C1C=CN([C@@H]2O[C@H](CO)[C@@H](OP(=O)([O-])[O-])[C@H]2O)C(=O)N1

The same reaction in each source database:
- BiGG 3UMPtex (3UMP transport via diffusion (extracellular to periplasm)): 3  UMP C9H11N2O9P [periplasm] = 3  UMP C9H11N2O9P [extracellular]
- BiGG EX_3ump_e (3'-UMP exchange): 3  UMP C9H11N2O9P [model boundary] = 3  UMP C9H11N2O9P [extracellular]
- ModelSEED rxn08005 (3UMP transport via diffusion (extracellular to periplasm); 3UMP transport via diffusion; 3UMPtex): 3'-UMP [inside] = 3'-UMP [outside]
